Organism: Escherichia coli K-12 MG1655
Source: RegulonDB 14.5
Location: 1816386-1821619, reverse strand
Promoter sequences: the transcription start is the capital letter

Genes in order:
1. chbB (b1738): N,N'-diacetylchitobiose-specific PTS enzyme IIB component
2. chbC (b1737): N,N'-diacetylchitobiose-specific PTS enzyme IIC component
3. chbA (b1736): N,N'-diacetylchitobiose-specific PTS enzyme IIA component
4. chbR (b1735): DNA binding transcriptional dual regulator ChbR
5. chbF (b1734): monoacetylchitobiose-6-phosphate hydrolase
6. chbG (b1733): chitooligosaccharide monodeacetylase ChbG

Transcription units:
- chbB, chbC, chbA, chbR, chbF, chbG, from promoter chbBp, start -107 from chbB, sequence gaaacaatttataaggtcaaagaaatactattgctcaggtctataccgtatactcctttcAgccacaaaaaaagtcatgtt; activated by ChbR-6-phospho-β-D-glucosaminyl-(1->4)-N-acetyl-D-glucosamine, CRP-cyclic-AMP; repressed by NagC, ChbR. Unrated evidence, PMID 2092358, 9405618, 18028317, 2179047, 33014613.

Operon: chbBCARFG
